# monofunctional glycosyltransferase
KEGG ortholog K04478
Symbol: sgtB
EC: 2.4.99.28

## Pathways
Peptidoglycan biosynthesis (map00550)
Metabolic pathways (map01100)

## Functional classification
KEGG Orthology (KO) > Brite Hierarchies > Protein families: metabolism > Glycosyltransferases
KEGG Orthology (KO) > Brite Hierarchies > Protein families: metabolism > Peptidoglycan biosynthesis and degradation proteins
Enzymes > 2. Transferases > 2.4  Glycosyltransferases > 2.4.99  Transferring other glycosyl groups > 2.4.99.28  peptidoglycan glycosyltransferase
Glycosyltransferases > Polysaccharide > Bacterial polysaccharide (excluding LPS)
Peptidoglycan biosynthesis and degradation proteins > Peptidoglycan biosynthesis and degradation > Glycosyltransferase

## Cross-references
COG: COG0744
CAZy: GT51

## References
Wang QM et al. Identification and characterization of a monofunctional glycosyltransferase from Staphylococcus aureus. J Bacteriol 183:4779-85 (2001) PMID:11466281
